A KEGG module

## Required orthologs, block by block
1) two-component system, OmpR family, sensor histidine kinase SenX3 (senX3, K07768)
2) two-component system, OmpR family, response regulator RegX3 (regX3, K07776)

## Logical definition
K07768 K07776

The module described above: SenX3-RegX3 (phosphate starvation response) two-component regulatory system
KEGG module M00443
Class: Functional set > Environmental information processing > Two-component regulatory system
This entry has been withdrawn from the current release.

## Pathways
  Two-component system

## Comment
  Signal: Phosphate limitation [CPD:C00059]

## References
  Glover RT et al. The two-component regulatory system senX3-regX3 regulates phosphate-dependent gene expression in Mycobacterium smegmatis. J Bacteriol 189:5495-503 (2007)
